Target: PKP2
Organism: Homo sapiens
Identifier: Q99959
Protein name: Plakophilin-2

Regulation collected from pathway and interaction resources:
1. MARK3 (MAP/microtubule affinity-regulating kinase 3) acts on PKP2 [HPRD, PhosphoPoint, SPIKE, Sparser; PMID 12941695, 19674883]
2. ATM (Serine-protein kinase ATM) acts on PKP2 [SPIKE; PMID 17525332]
3. Signalling regulators without a cited paper, each acts on PKP2: MAP3K7 [PhosphoSite]
4. Phosphorylation at Ser82 by MAP3K7 [PhosphoSite]
5. Binding partners, no direction known: DSG1 [HPRD, Lit-BM-17; PMID 11790773]; FHL3 [HINT, HuRI; PMID 33961781]; JUP [HPRD, Lit-BM-17; PMID 11790773]; KRT31 [HINT, HuRI; PMID 34133714]; MTUS2 [HINT, HuRI, IntAct; PMID 25910212, 25416956, 31515488, 32296183]; SFN [IntAct, SPIKE; PMID 15778465, 36931259]; SMAD9 [HPRD, SPIKE; PMID 15231748]; YWHAG [HINT, HPRD; PMID 33961781, 35271311, 36931259, 15324660]; YWHAZ [HINT, IntAct; PMID 12941695, 35271311]

Intercellular roles and location: adhesion, intracellular, intracellular intercellular related, matrix adhesion
NetPath pathways: Epidermal growth factor receptor (EGFR)